Caption: Canonical Wnt/β-catenin signaling pathway. In the absence of Wnt ligand stimulation, the β-catenin destruction complex - consisting of the proteins Axin, CK1, GSK-3α/β, APC, and DVL - phosphorylate β-catenin allowing β-TrCP to ubiquitinate β-catenin marking it for proteasomal degradation. When stimulated by Wnt ligands, engagement of the Fz receptor and co-receptors LRP5/6, induces signaling through DVL inhibiting the action of the destruction complex. This frees β-catenin from degradation pathways allowing β-catenin to translocate and accumulate in the nucleus. β-catenin mediated interaction with TCF family transcription factors and co-activators (CBP, etc.) and initiates transcription of target genes. APC: Adenomatous polyposis coli; β-TrCP: Beta-transducin repeat containing E3 ubiquitin protein ligase; CBP: CREB-binding protein; CK1: Casein kinase 1; DVL: Dishevelled; Fz: Frizzled receptor; GSK-3: Glycogen synthase kinase 3; LRP: Low-density lipoprotein receptor-related protein; TCF/LEF-1: T-cell factor/lymphoid enhancer-binding factor 1.
Paper: Regulation of Wnt/β-catenin signaling by herpesviruses. Kevin J Zwezdaryk, et al. World J Virol. 2016 Nov 12;5(4):144-154. PMC5105047, F1
Pathway figure: Canonical Wnt/Beta-catenin signaling pathway
